A compound

Properties
  Formula: C14H10O
  Exact mass: 194.0732
  Mol weight: 194.23

Reactions
  Phenanthrene + Oxygen + NADH + H+ <=> this compound + H2O + NAD+ (R05653, EC 1.14.13.-)
  this compound + H2O <=> trans-9(S),10(S)-Dihydrodiolphenanthrene (R05658, EC 3.3.2.-)
  this compound <=> 9-Hydroxyphenanthrene (R07707)

Pathways
  Polycyclic aromatic hydrocarbon degradation (map00624)
  Microbial metabolism in diverse environments (map01120)

This compound is Phenanthrene-9,10-oxide.
KEGG compound C11429

Cross-references
  CAS: 585-08-0
  PubChem: 13601
  ChEBI: 27950
  J-GLOBAL: J1.636E
